MNXR195648: 4-coumaroyl-CoA:agmatine N4-coumaroyltransferase

Reaction: (E)-4-coumaroyl-CoA + agmatine = (E)-p-coumaroylagmatine(1+) + H(+) + CoA
Mass and charge balanced.
Compounds:
- (E)-4-coumaroyl-CoA (MNXM1363816; chebi:85008), C30H38N7O18P3S, charge -4, SMILES CC(C)(COP(=O)([O-])OP(=O)([O-])OC[C@H]1O[C@@H](N2C=NC3=C2N=CN=C3N)[C@H](O)[C@@H]1OP(=O)([O-])[O-])[C@@H](O)C(=O)NCCC(=O)NCCSC(=O)/C=C/C1=CC=C(O)C=C1
- agmatine (MNXM328; chebi:58145), C5H16N4, charge 2, SMILES NC(=[NH2+])NCCCC[NH3+]
- (E)-p-coumaroylagmatine(1+) (MNXM1369250; chebi:86078), C14H21N4O2, charge 1, SMILES NC(=[NH2+])NCCCCNC(=O)/C=C/C1=CC=C(O)C=C1
- H(+) (MNXM1; mnx:PROTON), H, charge 1, SMILES [H+]
- CoA (MNXM727276; chebi:57287), C21H32N7O16P3S, charge -4, SMILES CC(C)(COP(=O)([O-])OP(=O)([O-])OC[C@H]1O[C@@H](N2C=NC3=C2N=CN=C3N)[C@H](O)[C@@H]1OP(=O)([O-])[O-])[C@@H](O)C(=O)NCCC(=O)NCCS
EC numbers: 2.3.1.64 (agmatine N(4)-coumaroyltransferase)

The same reaction in each source database:
- KEGG R01617 (4-coumaroyl-CoA:agmatine N4-coumaroyltransferase): p-Coumaroyl-CoA + Agmatine <=> p-Coumaroylagmatine + CoA
- MetaCyc AGMATINE-N4-COUMAROYLTRANSFERASE-RXN: (E)-4-coumaroyl-CoA + agmatine => H+ + coenzyme A + 4-coumaroylagmatine
- ModelSEED rxn01183 (4-Coumaroyl-CoA:agmatine N4-coumaroyltransferase; 4-coumaroyl-CoA:agmatine 4-N-coumaroyltransferase; 4-coumaroyl-CoA:agmatine N4-coumaroyltransferase; R01617; agmatine N4-coumaroyltransferase; agmatine coumaroyltransferase; p-coumaroyl-CoA-agmatine N-p-coumaroyltransferase): Agmatine + 4-Coumaroyl-CoA = CoA + H+ + N-(4-Guanidinobutyl)-4-hydroxycinnamide
